Biosynthesis of Metal and Metal Oxide Nanoparticles Using Microbial Cultures: Mechanisms, Antimicrobial Activity and Applications to Cultural Heritage
Biosynthesis of Metal and Metal Oxide Nanoparticles Using Microbial Cultures: Mechanisms, Antimicrobial Activity and Applications to Cultural Heritage. António Carrapiço, et al. Microorganisms. 2023 Feb;11(2):378. PMC9960935, F2

Metal nanoparticles antimicrobial mechanisms. (1) MNPs interaction with the outer membrane leading to PLA activation, phospholipid hydrolysis and formation of pores; (2) M+ release into the periplasm and diffusion to cytoplasm through ionic channels; (3) enzyme inhibition from interaction with M+ leading to metabolic stress induction; (3′) respiratory chain disruption by ATPase disturbance (direct disruption); (4) respiratory chain indirect disruption; (5) ROS content increase resulting in DNA disruption and oxidative stress induction; (6) membrane disruption from ROS-induced lipid peroxidation resulting in the formation of pores and consequent cell content leakage leading to cell death; (7) MNPs interaction with EPS hindering biofilm formation. PLA: outer membrane phospholipase; TCA cycle: Tricarboxylic acid cycle; PPP: Pentose phosphate pathway; ROS: reactive oxygen species. Created with BioRender.com.
